MNXR189494: Butyrate Coenzyme A Ligase

Reaction: pentanoyl-CoA + diphosphate + AMP = pentanoate + ATP + CoA
Mass and charge balanced.
Compounds:
- pentanoyl-CoA (MNXM1104372; chebi:57389), C26H40N7O17P3S, charge -4, SMILES CCCCC(=O)SCCNC(=O)CCNC(=O)[C@H](O)C(C)(C)COP(=O)([O-])OP(=O)([O-])OC[C@H]1O[C@@H](N2C=NC3=C2N=CN=C3N)[C@H](O)[C@@H]1OP(=O)([O-])[O-]
- diphosphate (MNXM11; chebi:33019), HO7P2, charge -3, SMILES [H]OP(=O)([O-])OP(=O)([O-])[O-]
- AMP (MNXM728294; chebi:456215), C10H12N5O7P, charge -2, SMILES NC1=NC=NC2=C1N=CN2[C@@H]1O[C@H](COP(=O)([O-])[O-])[C@@H](O)[C@H]1O
- pentanoate (MNXM3382; chebi:31011), C5H9O2, charge -1, SMILES CCCCC(=O)[O-]
- ATP (MNXM3; chebi:30616), C10H12N5O13P3, charge -4, SMILES NC1=NC=NC2=C1N=CN2[C@@H]1O[C@H](COP(=O)([O-])OP(=O)([O-])OP(=O)([O-])[O-])[C@@H](O)[C@H]1O
- CoA (MNXM727276; chebi:57287), C21H32N7O16P3S, charge -4, SMILES CC(C)(COP(=O)([O-])OP(=O)([O-])OC[C@H]1O[C@@H](N2C=NC3=C2N=CN=C3N)[C@H](O)[C@@H]1OP(=O)([O-])[O-])[C@@H](O)C(=O)NCCC(=O)NCCS
EC numbers: 6.2.1.1 (acetate--CoA ligase); 6.2.1.2 (medium-chain acyl-CoA ligase)

The same reaction in each source database:
- BiGG HMR_0165 (Butyrate Coenzyme A Ligase): AMP C10H12N5O7P + Diphosphate + Pentanoyl Coenzyme A = ATP C10H12N5O13P3 + Coenzyme A + Valeric Acid
- MetaCyc RXN-19194: pentanoate + coenzyme A + ATP => pentanoyl-CoA + AMP + diphosphate
- Rhea 46168: pentanoate + ATP + CoA = pentanoyl-CoA + AMP + diphosphate
- SABIO-RK 8070: ATP + Coenzyme A + Pentanoate = Diphosphate + AMP + Pentanoyl-CoA
- ModelSEED rxn12287 (acyl coa transferase (c5:0); C5:0-COATRANSFERASE-RXN): ATP + CoA + Valerate = PPi + AMP + H+ + Pentanoyl-CoA
- VMH HMR_0165: ATP + Coenzyme A + Valeric Acid => AMP + Diphosphate + Pentanoyl Coenzyme A
